Exopolysaccharide EPS I biosynthesis: steps and enzymes across species

Class: Glycan metabolism. Curated in 2 organisms.

Members:
- Probable UDP-N-acetylglucosamine 2-epimerase (EC 5.1.3.14), 2 proteins: UDP-N-acetyl-alpha-D-glucosamine = UDP-N-acetyl-alpha-D-mannosamine
